citreoisocoumarin and bikisocoumarin biosynthesis (MetaCyc pathway; reactions matched in BKMS-react)

1. 3,5,7,9,11,13-hexaoxotetradecanoyl-[acp] = 2,4-dihydroxy 6-(2,4,6-trioxoheptyl)benzoyl-[acp] + H2O
   enzyme:  (EC 2.3.1)
   note: natural substrates
   ids: MetaCyc RXN-16942
2. nonadecane-2,4,6,8,10,12,14,16,18-nononyl-[acp] = 2-[4-(2,4-dihydroxy-6-methylphenyl)-2,4-dioxobutyl]-4,6-dihydroxybenzoyl-[acp] + H2O
   enzyme:  (EC 2.3.1)
   note: natural substrates
   ids: MetaCyc RXN-16943
3. NADPH + H+ + 2,4-dihydroxy 6-(2,4,6-trioxoheptyl)benzoyl-[acp] = citreoisocoumarin + soluble [acyl-carrier protein] + NADP+
   enzyme:  (EC 2.3.1)
   note: natural substrates, generic, protein
   ids: MetaCyc RXN-16932
4. NADH + H+ + 2,4-dihydroxy 6-(2,4,6-trioxoheptyl)benzoyl-[acp] = citreoisocoumarin + soluble [acyl-carrier protein] + NAD+
   enzyme:  (EC 2.3.1)
   note: natural substrates, generic, protein
   ids: MetaCyc RXN-16932_WOP
5. 2-[4-(2,4-dihydroxy-6-methylphenyl)-2,4-dioxobutyl]-4,6-dihydroxybenzoyl-[acp] = bikisocoumarin + soluble [acyl-carrier protein]
   enzyme:  (EC 2.3.1)
   note: natural substrates, generic, protein
   ids: MetaCyc RXN-16933
Gene names in square brackets are Swiss-Prot proteins with that EC number.